Curated chemical-gene interactions, Comparative Toxicogenomics Database
Organism: Homo sapiens

Interactions in context:
- the compound inhibits the reaction [Dihydrotestosterone results in increased expression of AR mRNA] (PMID 15033008)

Compound: dimethachlon (MeSH C488805)
